Candidate Homo sapiens genes, from OCR of the figure and alias matching: BAX, TLR9, TBK1, CGAS, IRF3, VDAC1, NLRP3, IL1B, AIM2

Caption: VDAC1 mediates apoptosis and mtDNA release to promote cytokines expression and inflammatory pathogenesis. (A) Bcl-2 family member, BAX, interacts with VDAC1 to release cytochrome c into the cytoplasm, promoting apoptosis. (B) MOMP induces proteasomal degradation of IAPs, which causes NIK to further induce the pro-inflammatory NF-κB signal and activate caspase-1/8; this in turn results in the maturation of pro-inflammatory factor IL-1β. (C) Mitochondrial overproduced ROS oxidize mtDNA to fomtDNA. The mtDNA and fomtDNA pass the VDAC1 oligomers channel or the oligomerization BAX pore into the cytoplasm. The released mtDNA/fomtDNA induce the cGAS-STING pathway to promote interferon gene expressions via TBK1-IRF3 to up-regulate IFN-α/β, or through TBK1-NF-κB to enhance TNF-α, IL-6 and IL-12. Additionally, mtDNA interacts with TLR9 and promotes TNF-α, IL-6 and IL-12 expression via NF-κB signaling. Moreover, the released mtDNA induces the NLRP3 inflammasome and AIM2 inflammasome to enhance caspase-1/8 activation to promote IL-1β/IL-18 maturation. Abbreviations: AIM2: absent in melanoma 2; BAX: Bcl-2-associated X protein; cGAS: cyclic GMP-AMP synthase; Cyto c: cytochrome c; fomtDNA: oxidized mtDNA fragments; IAP: inhibitors of apoptosis; IFN: interferon; IL: interleukin; IRF3: interferon regulatory factor 3; IMM: inner mitochondrial membrane; MOMP: mitochondrial outer membrane permeabilization; mtDNA: mitochondrial DNA; NF-κB: nuclear factor-κB; NIK: NF-κB induced kinase; NLRP3: nucleotide-binding domain and leucine-rich repeat (LRR) containing P3; ROS: reactive oxygen species; STING: stimulator of interferon genes; TLR9: Toll-like receptor 9; TBK1: TANK-binding kinase 1; TNF: tumor necrosis factor; VDAC1: voltage-dependent anion channel 1.
Paper: Mitochondrial VDAC1: A Potential Therapeutic Target of Inflammation-Related Diseases and Clinical Opportunities. Hang Hu, et al. Cells. 2022 Oct;11(19):3174. PMC9562648, F2
Pathway figure: Mitochondrial VDAC1: A Potential Therapeutic Target of Inflammation-Related Diseases and Clinical Opportunities
